A KEGG ortholog group

[Functional classification]
KEGG Orthology (KO) > Brite Hierarchies > Protein families: metabolism > Protein phosphatases and associated proteins
Protein phosphatases and associated proteins > Protein tyrosine phosphatases (PTPs) > Class I PTPs (Dual specificity phosphatases) > Phosphatase and Tensin homologs (PTEN)

This ortholog is PTEN homologous phosphatase.
KEGG ortholog K18079
Symbol: TPTE, TPIP

[Genes in model organisms]
Homo sapiens (human): 105379278, TPTE, TPTE2
Mus musculus (house mouse): Tpte
Rattus norvegicus (rat): Tpte2
Danio rerio (zebrafish): tpte

[Cross-references]
TC: 1.A.51.2

[References]
Tapparel C et al. The TPTE gene family: cellular expression, subcellular localization and alternative splicing. Gene 323:189-99 (2003) PMID:14659893
Walker SM et al. TPIP: a novel phosphoinositide 3-phosphatase. Biochem J 360:277-83 (2001) PMID:11716755
